Organism: Homo sapiens

Regulation collected from pathway and interaction resources:
Signalling regulators without a cited paper, each activates [this gene product]: MTOR, TRA2A [KEGG]
NEUROD1 (Neurogenic differentiation factor 1) induces transcription of [this gene product] [ExTRI, NTNU.Curated, Pavlidis2021; PMID 16522740, 18192873, 19770784]
PDX1 (Pancreas/duodenum homeobox protein 1) induces transcription of [this gene product] [ExTRI, NTNU.Curated; PMID 16522740, 18192873, 19770784]
FOSB+JUN complex induces transcription of [this gene product] [ExTRI, NTNU.Curated; PMID 16522740]
FOSB+JUNB complex induces transcription of [this gene product] [ExTRI, NTNU.Curated; PMID 16522740]
FOSB+JUND complex induces transcription of [this gene product] [ExTRI, NTNU.Curated; PMID 16522740]
FOSL1+JUN complex induces transcription of [this gene product] [ExTRI, NTNU.Curated; PMID 16522740]
FOSL1+JUNB complex induces transcription of [this gene product] [ExTRI, NTNU.Curated; PMID 16522740]
FOSL1+JUND complex induces transcription of [this gene product] [ExTRI, NTNU.Curated; PMID 16522740]
FOSL2+JUN complex induces transcription of [this gene product] [ExTRI, NTNU.Curated; PMID 16522740]
FOSL2+JUNB complex induces transcription of [this gene product] [ExTRI, NTNU.Curated; PMID 16522740]
FOSL2+JUND complex induces transcription of [this gene product] [ExTRI, NTNU.Curated; PMID 16522740]
FOS+JUN complex induces transcription of [this gene product] [ExTRI, NTNU.Curated; PMID 16522740]
FOS+JUNB complex induces transcription of [this gene product] [ExTRI, NTNU.Curated; PMID 16522740]
FOS+JUND complex induces transcription of [this gene product] [ExTRI, NTNU.Curated; PMID 16522740]
ISL1 (Insulin gene enhancer protein ISL-1) induces transcription of [this gene product] [ExTRI, GEREDB, NTNU.Curated; PMID 18192873]
JUN complex induces transcription of [this gene product] [ExTRI, NTNU.Curated; PMID 16522740]
JUN (Transcription factor Jun) induces transcription of [this gene product] [NTNU.Curated; PMID 16522740]
JUNB complex induces transcription of [this gene product] [ExTRI, NTNU.Curated; PMID 16522740]
JUNB+JUND complex induces transcription of [this gene product] [ExTRI, NTNU.Curated; PMID 16522740]
JUND complex induces transcription of [this gene product] [ExTRI, NTNU.Curated; PMID 16522740]
JUN+JUNB complex induces transcription of [this gene product] [ExTRI, NTNU.Curated; PMID 16522740]
JUN+JUND complex induces transcription of [this gene product] [ExTRI, NTNU.Curated; PMID 16522740]
NEUROG3 (Neurogenin-3) induces transcription of [this gene product] [ExTRI, GEREDB, NTNU.Curated; PMID 18192873]
NKX2-2 (Homeobox protein Nkx-2.2) induces transcription of [this gene product] [ExTRI, NTNU.Curated; PMID 18192873]
PAX4 (Paired box protein Pax-4) induces transcription of [this gene product] [ExTRI, NTNU.Curated; PMID 18192873]
Binding partners, no direction known: GLI1 [KEGG]; GLI3 [KEGG]; INO80B [KEGG]; REG1A [HPRD, SPIKE; PMID 10662590, 16189514]; SREBF1 [KEGG]

Intercellular roles and location: adhesion, ecm, extracellular, intracellular, ligand, matrix adhesion, secreted

Target: REG3A
Identifier: Q06141
Protein name: Regenerating islet-derived protein 3-alpha